Organism: Homo sapiens
Source: DisGeNet, disease

Members (2):
- GLRX5, SLC25A38

Category: Anemia, Sideroblastic, Pyridoxine-Refractory, Autosomal Recessive